SAC1, phosphatidylinositol-3-phosphatase SAC1 (Saccharomyces cerevisiae S288c)

Lipid-related gene in the LIPID MAPS Proteome Database (LMP007124). Gene ID 853668. UniProt P32368.

Synonyms: RSD1
EC Number: 3.1.3.-
Function: Phosphoinositide phosphatase that hydrolyzes PtdIns(3)P and PtdIns(4)P. Has low activity towards PtdIns(3,5)P2. May be involved in the coordination of the activities of the secretory pathway and the actin cytoskeleton. {ECO:0000269 PubMed:10625610, ECO:0000269 PubMed:11514624}.
Similarity: Contains 1 SAC domain. {ECO:0000255 PROSITE- ProRule:PRU00183}.
Subcellular Location: Endoplasmic reticulum membrane {ECO:0000269 PubMed:11514624}; Single-pass membrane protein {ECO:0000269 PubMed:11514624}.
Subcellular Location: Endoplasmic reticulum membrane ; Single-pass membrane protein .
Subunit: Component of the SPOTS complex, at least composed of LCB1/2 (LCB1 and/or LCB2), ORM1/2 (ORM1 and/or ORM2), SAC1 and TSC3
Subunit: Component of the SPOTS complex, at least composed of LCB1/2 (LCB1 and/or LCB2), ORM1/2 (ORM1 and/or ORM2), SAC1 and TSC3. {ECO:0000269 PubMed:20182505}.
BioCyc pathways: 3-phosphoinositide biosynthesis; 3-phosphoinositide degradation; phosphatidylinositol phosphate biosynthesis; superpathway of inositol phosphate compounds
Reactome pathways: Metabolism; Metabolism of lipids and lipoproteins; Phospholipid metabolism; PI Metabolism; Synthesis of PIPs at the ER membrane; Synthesis of PIPs at the Golgi membrane
GO function: phosphatase activity (IMP); phosphatidylinositol-3,5-bisphosphate 5-phosphatase activity (IDA); phosphatidylinositol-3-phosphatase activity (IDA); phosphatidylinositol-4-phosphate phosphatase activity (IDA)
GO process: phosphatidylinositol-3-phosphate biosynthetic process (IDA); phosphatidylinositol dephosphorylation (IDA)
GO component: Golgi medial cisterna (IDA); integral component of endoplasmic reticulum membrane (IDA); integral component of Golgi membrane (IDA); SPOTS complex (IDA)
Domains: SAC domain